F5 (Homo sapiens): relations recorded in Comparative Toxicogenomics Database
Pathway Commons computed the links between genes from records about chemicals. Many just mean that two genes share a chemical or a treatment in the cited papers.

F5 changes the state of F2 [PMID 3052293, 14982929, 25325928, 25352938].
F5 controls expression of C4BPB [PMID 14551147].
F5 has its expression controlled by NOG [PMID 27188386].
F5 has its state changed by ABCG2 [PMID 23896426, 37660740]; ESR1 [PMID 23896426, 31689473]; GCLC [PMID 23896426]; MT1A [PMID 22995156, 23896426]; MT2A [PMID 20303360, 21328412, 23896426]; SLC11A2 [PMID 12388109, 22562489, 23896426, 28904291]; SLC39A14 [PMID 23896426, 28904291]; SLC39A8 [PMID 22345571, 23896426, 26102734, 34822840]; SLC47A1 [PMID 23896426, 27871888]; SLC47A2 [PMID 23896426, 27871888]; TNF [PMID 22345571, 23896426]; TRPM7 [PMID 23896426, 32080757]; TRPV5 [PMID 23896426, 23968883]; TRPV6 [PMID 21146870, 23896426, 23968883].
F5 is affected by (-)-demecolcine [PMID 23649840]; 1-naphthyl isothiocyanate [PMID 27344345]; 17beta-estradiol [PMID 22217510]; 17beta-hydroxy-5alpha-androstan-3-one [PMID 29581250]; 2,3-dimethoxynaphthalene-1,4-dione [PMID 17547211]; 2,4,6-tribromophenol [PMID 31675489]; 2,4-dibromophenyl 2,4,6-tribromophenyl ether [PMID 31675489]; 2-palmitoylglycerol [PMID 37199045]; 4,4'-sulfonyldiphenol [PMID 31601247]; Arsenic Trioxide [PMID 20458559]; CGP 52608 [PMID 28238834]; Mercury [PMID 17547211]; N(alpha)-methyl-L-tryptophan [PMID 31054353]; N-nitrosodimethylamine [PMID 17547211]; Zinc deficiency [PMID 20857495, 22171008]; aflatoxin B1 [PMID 20106945, 27153756]; aldehyde [PMID 25014914]; all-trans-retinoic acid [PMID 34742744]; antimony(0) [PMID 17547211]; aspalathin [PMID 25325928]; atorvastatin [PMID 16907931]; benzo[a]pyrene [PMID 27901495]; benzo[a]pyrene diol epoxide I [PMID 26238291]; beta-naphthoflavone [PMID 32858204]; bisphenol A [PMID 33376534].
F5 is affected by butanal [PMID 26079696]; cadmium atom [PMID 35301059]; calcitriol [PMID 21592394]; chromium atom [PMID 17547211]; cyclosporin A [PMID 19770486, 20106945, 25562108]; decabromodiphenyl ether [PMID 31675489]; dicrotophos [PMID 28302478]; dipotassium bis[mu-tartrato(4-)]diantimonate(2-) trihydrate [PMID 17547211]; dorsomorphin [PMID 27188386]; entinostat [PMID 26272509, 27188386]; ivermectin [PMID 32959892]; lithium chloride [PMID 23527032]; mercury dibromide [PMID 26272509, 27188386]; nickel atom [PMID 25583101]; nickel dichloride [PMID 17547211]; norethisterone acetate [PMID 22217510]; ochratoxin A [PMID 19287073, 29274910]; p-chloromercuribenzoic acid [PMID 26272509, 27188386]; paracetamol [PMID 29067470]; pentanal [PMID 26079696]; phenylmercury acetate [PMID 26272509, 27188386]; potassium dichromate [PMID 17547211]; propanal [PMID 26079696]; quinapril hydrochloride [PMID 16907931]; sodium arsenite [PMID 29301061, 29361514, 37682722].
F5 is affected by testosterone [PMID 21592394]; trichostatin A [PMID 24935251]; valproic acid [PMID 23179753, 24383497, 25979313, 26272509, 27188386].
F5 is in a complex with RORA.